Organism: Rattus norvegicus
Source: PhosphoSitePlus disease-associated sites

Proteins with decreased modification (1):
- Grin1 (glutamate ionotropic receptor NMDA type subunit 1): S890-p decreased; S897-p decreased; S896-p decreased; PMID 19283475

Disease: Parkinson's disease
